MYL12A (myosin, light chain 12A, regulatory, non-sarcomeric)
Signalling relations curated in SPIKE. Organism: Homo sapiens.

Member of: RLC (nonmuscle) (family)
Interacts with: MAP3K3 (IP) [PMID 14743216]; RIPK3 (IP) [PMID 14743216]; IKBKG (IP) [PMID 14743216]; IKBKE (IP) [PMID 14743216]; CHUK (IP) [PMID 14743216]; NFKB1 (IP) [PMID 14743216]; TNFRSF1A (IP) [PMID 14743216]